(7R,11S,16S)-7-hydroxy-ent-kauran-11,16-epoxy-19-oyl-AMP (cpd47547) in ModelSEED biochemistry

formula C30H41N5O10P, charge -1, mass 662.655; SMILES CC12C[C@]34C[C@H]1C(C[C@H]3[C@]1(C)CCCC(C)(C(=O)OP(=O)([O-])OC[C@H]3O[C@@H](n5cnc6c(N)ncnc65)[C@H](O)[C@@H]3O)[C@H]1C[C@H]4O)O2; InChIKey LEAIBHUPGPGWFU-SBEVIFCFSA-M

MetaCyc CPD-23579

Formed in:
- ATP + H+ + (7R,11S,16S)-7-hydroxy-ent-kauran-11,16-epoxy-19-oate <=> PPi + (7R,11S,16S)-7-hydroxy-ent-kauran-11,16-epoxy-19-oyl-AMP (rxn57917)
Consumed in:
- CoA + (7R,11S,16S)-7-hydroxy-ent-kauran-11,16-epoxy-19-oyl-AMP <=> AMP + H+ + (7R,11S,16S)-7-hydroxy-ent-kauran-11,16-epoxy-19-oyl-CoA (rxn60463)